Automatic matches of the figure's words to Mus musculus gene names (unchecked): H2ax, Atm, smc

Caption: The composition of an advanced lesion of atherosclerosis is depicted in which features associated with a vulnerable plaque are shown (top). The arrow indicates a shoulder region particularly at risk for plaque rupture with a thin fibrous cap and underlying apoptotic macrophages and a lipid-rich core. The SMC (bottom right) shows the DNA damage response pathway that was enhanced by Gray et al though SMC over-expression of a wildtype form of an essential MRN protein NSB1. ATM is recruited to the MRN complex that senses double-strand DNA breaks and leads to enhanced signaling, and consequently to increased ATM auto-phosphorylation and ATM-dependent phosphorylation of numerous targets including the histone H2AX (γH2AX) and others which control cell cycle checkpoints and DNA repair, such as p53. In turn, activation of ATM also modulates central mediators of the response, such as c-Jun N-terminal kinase, JNK. Observed SMC effects in atherosclerotic plaques in vivo are summarized. Although there is much more limited information on modulation of the DNA damage response in macrophages (bottom, left), a summary of data from in vitro studies is shown (indicated by brackets on the figure). These include the observation of enhanced ATM activation following stimulation with either chloroquine or with deficiency of the ATM inhibitor WIP1. Increases (up arrow), decreases (down arrow), or no change (flat double-arrow) have been indicated below the cells.
Paper: Can the DNA Damage Response be Harnessed to Modulate Atherosclerotic Plaque Phenotype?. Babak Razani, et al. Circ Res. ;116(5):770-773. PMC4347866, F1
Pathway figure: Can the DNA Damage Response be Harnessed to Modulate Atherosclerotic Plaque Phenotype?
